Ttc12 (MGI:MGI:2444588)
Organism: Mus musculus
Type: Gene Ontology causal activity model

Annotated activities:
- Ttc12 has no recorded molecular function [GO_REF:0000015]
Other statements:
- Ttc12 (located in centrosome) [PMID 23300604]